FASLG: innate immunity interactions
Curated in InnateDB. Organism: Homo sapiens.

EGR1 interacts with FASLG (physical association; FASLG dna). unspecified method, PMID 10508276; chromatin immunoprecipitation assay, prostate cancer cell line, PMID 19032775
EP300 interacts with FASLG (physical association; FASLG dna). chromatin immunoprecipitation assays, T cell, T-lymphocyte cell line, PMID 15286281
FASLG interacts with Grb2 (physical association). anti tag coimmunoprecipitation, Schwann cell, PMID 18789888
FASLG interacts with KRT40 (physical association). two hybrid, PMID 25416956
FASLG interacts with Lck (physical association). pull down, lymphocyte, chronic myeloid leukemia cell line, PMID 11741599
FASLG interacts with PACSIN1 (physical association). coimmunoprecipitation, epithelial cell, embryonic kidney cell line, PMID 24291222; pull down, PMID 16318909; anti bait coimmunoprecipitation, PMID 16318909; anti tag coimmunoprecipitation, PMID 16318909
FASLG interacts with PACSIN2 (physical association). affinity chromatography technology, PMID 12023017; coimmunoprecipitation, epithelial cell, embryonic kidney cell line, PMID 24291222; pull down, PMID 16318909; anti bait coimmunoprecipitation, PMID 16318909; anti tag coimmunoprecipitation, PMID 16318909
FASLG interacts with PACSIN3 (physical association). coimmunoprecipitation, epithelial cell, embryonic kidney cell line, PMID 24291222; pull down, PMID 16318909; anti bait coimmunoprecipitation, PMID 16318909; anti tag coimmunoprecipitation, PMID 16318909
FASLG interacts with RGS20 (physical association). two hybrid, PMID 25416956
FASLG interacts with SNX18 (physical association). affinity chromatography technology, PMID 19807924; coimmunoprecipitation, epithelial cell, embryonic kidney cell line, PMID 24291222
FASLG interacts with SNX33 (physical association). affinity chromatography technology, PMID 19807924; coimmunoprecipitation, epithelial cell, embryonic kidney cell line, PMID 24291222
FASLG interacts with SNX9 (physical association). affinity chromatography technology, PMID 19807924; coimmunoprecipitation, epithelial cell, embryonic kidney cell line, PMID 24291222
FASLG interacts with TRIP6 (physical association). two hybrid, PMID 25416956
FNBP1 interacts with FASLG (physical association). affinity chromatography technology, PMID 12023017; coimmunoprecipitation, epithelial cell, embryonic kidney cell line, PMID 24291222; pull down, PMID 16318909; anti bait coimmunoprecipitation, PMID 16318909; anti tag coimmunoprecipitation, PMID 16318909
FYN interacts with FASLG (physical association). pull down, lymphocyte, chronic myeloid leukemia cell line, PMID 11741599; proximity ligation assay, PMID 25241761